Organism: Streptococcus uberis (strain ATCC BAA-854 / 0140J)

Sub-pathway: carbamoyl phosphate from L-arginine
Step 1 of 2: Arginine deiminase, gene arcA (SUB1328), UniProt B9DUZ0, EC 3.5.3.6
  L-arginine + H2O = L-citrulline + NH4(+) [RHEA:19597]
  Location: Cytoplasm
  Evidence for the pathway: by sequence model
Step 2 of 2: Ornithine carbamoyltransferase, gene arcB (SUB1327), UniProt B9DUY9, EC 2.1.3.3
  carbamoyl phosphate + L-ornithine = L-citrulline + phosphate + H(+) [RHEA:19513]
  Location: Cytoplasm
  Evidence for the pathway: by sequence model

Pathway: L-arginine degradation via ADI pathway (amino-acid degradation) in Streptococcus uberis (strain ATCC BAA-854 / 0140J).
